Ortholog: melittin
KEGG ortholog K23162
Symbol: MELT

Functional classification
  KEGG Orthology (KO) > Not Included in Pathway or Brite > Unclassified: signaling and cellular processes > Transport

Cross-references
  TC: 1.C.18.1.1

References
  Vlasak R et al. Nucleotide sequence of cloned cDNA coding for honeybee prepromelittin. Eur J Biochem 135:123-6 (1983) PMID:6309516
